Pathway: IMP biosynthesis via salvage pathway
Organism: Dictyostelium discoideum (Social amoeba)

Class: Purine metabolism

Sub-pathway: IMP from AMP
Step 1 of 1: AMP deaminase, gene amdA, UniProt Q54DD0, EC 3.5.4.6
  AMP + H2O + H(+) => IMP + NH4(+) [RHEA:14777] PMID:11784104, PMID:1916064
  Cofactors: Zn(2+)
  Regulation: Activated by ATP, inhibited by GTP, EDTA and inorganic phosphate.
  Location: Cytoplasm
  Function: Catalyzes the conversion of adenosine monophosphate (AMP) to inosine monophosphate (IMP) and ammonia (NH4(+)) (PubMed:11784104, PubMed:1916064). Participates in the regulation of the adenylated nucleotide pool and the interconversion to guanylated nucleotides during early morphodifferentiation (PubMed:17259634, PubMed:1916064).
  Evidence for the pathway: curator inference (PMID:11784104, PMID:1916064)

Sub-pathway: IMP from hypoxanthine
Step 1 of 1: Hypoxanthine-guanine phosphoribosyltransferase, gene hprT, UniProt Q54NJ8, EC 2.4.2.8
  IMP + diphosphate = hypoxanthine + 5-phospho-alpha-D-ribose 1-diphosphate [RHEA:17973]
  GMP + diphosphate = guanine + 5-phospho-alpha-D-ribose 1-diphosphate [RHEA:25424]
  Cofactors: Mg(2+)
  Location: Cytoplasm
